Calcium-activated potassium channel subunit alpha-1 (gene KCNMA1, UniProt Q12791, HMDBP01738, locus 10q22.3); also called BK channel, BKCA alpha, Calcium-activated potassium channel, subfamily M subunit alpha-1, K(VCA)alpha, KCa1.1, Maxi K channel, MaxiK, Slo homolog, Slo-alpha, Slo1, Slowpoke homolog, hSlo

Organism: Homo sapiens
Location: Membrane; Multi-pass membrane protein
General function: Involved in ion channel activity
Specific function: Potassium channel activated by both membrane depolarization or increase in cytosolic Ca(2+) that mediates export of K(+). It is also activated by the concentration of cytosolic Mg(2+). Its activation dampens the excitatory events that elevate the cytosolic Ca(2+) concentration and/or depolarize the cell membrane. It therefore contributes to repolarization of the membrane potential. Plays a key role in controlling excitability in a number of systems, such as regulation of the contraction of smooth muscle, the tuning of hair cells in the cochlea, regulation of transmitter release, and innate immunity. In smooth muscles, its activation by high level of Ca(2+), caused by ryanodine receptors in the sarcoplasmic reticulum, regulates the membrane potential. In cochlea cells, its number and kinetic properties partly determine the characteristic frequency of each hair cell and thereby helps to establish a tonotopic map. Kinetics of KCNMA1 channels are determined by alternative splicing, phosphorylation status and its combination with modulating beta subunits. Highly sensitive to both iberiotoxin (IbTx) and charybdotoxin (CTX)
Domains: Ion_trans (PF00520), BK_channel_a (PF03493), TrkA_N (PF02254)

Associated metabolites:
Calcium; Heme; Carbon monoxide; Potassium; Hydrochlorothiazide; Enflurane (PMID 10794813, 1446749); Chlorzoxazone (PMID 17139284, 17016423, 16859676, 20505091, 10712246, 11752352); Bendroflumethiazide (PMID 14766795); Hydroflumethiazide (PMID 17139284, 17016423); Cromoglicic acid (PMID 17139284, 17016423); Miconazole (PMID 8760033, 1376313); Diazoxide (PMID 2541731, 12726817, 16446048); Trifluoroacetic acid (PMID 10794813, 10592235); Iberiotoxin; ryanodine

Gene Ontology:
Component: membrane; ion channel complex; cation channel complex; potassium channel complex; voltage-gated potassium channel complex; protein complex; macromolecular complex; cell part
Function: ion channel activity; cation channel activity; potassium channel activity; voltage-gated potassium channel activity; calcium activated cation channel activity; calcium-activated potassium channel activity; catalytic activity; substrate-specific transmembrane transporter activity; binding; transporter activity; ion transmembrane transporter activity; transmembrane transporter activity
Process: metabolic process; transmembrane transport; cation transport; ion transport; monovalent inorganic cation transport; potassium ion transport; establishment of localization; transport

References:
PMID 15489334, PMID 18187866, PMID 15164054, PMID 18083107, PMID 7877450, PMID 7573516, PMID 7993625, PMID 12434576, PMID 7987297, PMID 8821792, PMID 11880513, PMID 8962157, PMID 9391153, PMID 9829973, PMID 10097176, PMID 10692449, PMID 11604135, PMID 11880485, PMID 14523450, PMID 12566537, PMID 20430843, PMID 15937479